Organism: Homo sapiens

Causal relations, from stimulus to outcome:
- KITLG (Kit ligand) [extracellular] up-regulates the activity of KIT [receptor] by binding.
  Evidence (PMID 17259966; Homo sapiens): The most relevant and still unique mast-cell growth factor is SCF, which is the ligand of KIT, a receptor with tyrosine-kinase activity that is expressed on the surface of all human and murine mast cells
- KITLG [extracellular] up-regulates KIT [receptor] by binding.
  Evidence (PMID 1698556; Homo sapiens): We have also provided biological and physical evidence that scf is a ligand for the c-kit receptor.
- CDK1 (Cyclin-dependent kinase 1) down-regulates CUX1 by phosphorylation at Ser1237 (TEYSQGAsPQPQHQL), Ser1270 (YQQKPYPsPKTIEDL).
  Evidence (PMID 11584018; Homo sapiens): Phosphorylation of serines 1237 and 1270 caused inhibition of dna binding in vitro. In cotransfection studies, cyclin a-cdk1 inhibited cdp/cux stable dna binding and prevented repression of the p21(waf1) reporter.
- CBLB (E3 ubiquitin-protein ligase CBL-B) down-regulates the activity of KIT [receptor] by ubiquitination.
  Evidence (PMID 15315962; Homo sapiens): KIT binds to and induces the phosphorylation of Cbl proteins, which in turn act as E3 ligases, mediating the ubiquitination and degradation of KIT and themselves. Tyrosine kinase binding and RING finger domains of Cbl are essential for Cbl-mediated ubiquitination and degradation of KIT.
- SH2B3 (SH2B adapter protein 3) represses the expression of BCL2L1 by transcriptional regulation (indirect).
  Evidence (PMID 22101255; Homo sapiens): Our results indicated that lnk/sh2b3 constrains expression of bcl-xl and participates in the regulation of hsc homeostasis by maintaining proper responses against various proapoptotic stimuli.
- SH2B3 down-regulates the activity of JAK2 by binding.
  Evidence (PMID 18618018; Mus musculus, 32D cell): we identified Lnk as a physiological negative regulator of JAK2 in stem cells and TPO/Mpl/JAK2/Lnk as a major regulatory pathway in controlling stem cell self-renewal and quiescence. we identify a direct interaction between Lnk and the Mpl/JAK2 complex that regulates various HSC functions.
- CBFbeta-MYH11 (fusion protein) down-regulates the activity of RUNX1 [nuclear factor] by binding.
  Evidence (PMID 29958106; Homo sapiens): The genes encoding CBFβ and RUNX1 are frequent targets of mutations in hematologic malignancies. The chromosome inversion inv(16)(p13;q22), found in 8% of acute myeloid leukemia (AML) cases, fuses the CBFB and MYH11 genes to produce the leukemic oncoprotein CBFβ-SMMHC. This fusion protein has higher affinity and altered stoichiometry for RUNX1 relative to the native CBFβ (Cao et al., 1997; Lukasik et al., 2002). During development, CBFβ-SMMHC expression blocks definitive hematopoiesis and embryos die at mid-gestation (Castilla et al., 1996), a similar phenotype to that of Runx1- and Cbfb-knock out embryos (Wang et al., 1996a; Wang et al., 1996b), indicating that CBFβ-SMMHC has a dominant negative effect on RUNX function.
- CBFbeta-MYH11 (fusion protein) down-regulates the activity of TP53 [nuclear factor] by binding.
  Evidence (PMID 26387755; Mus musculus, 32D cell): Here, we show that p53 activity is inhibited in inv(16)+ AML LSCs via interactions with the CBFβ-SMMHC (CM) fusion protein and histone deacetylase 8 (HDAC8).Altogether, these results indicate that CM fusion protein binds to p53 and impairs acetylation and activation of p53.
- CBFbeta-MYH11 (fusion protein) down-regulates Differentiation (phenotype) (indirect).
  Evidence (PMID 29958106; Homo sapiens): In adult hematopoiesis, allelic CBFβ-SMMHC expression alters hematopoietic stem cell (HSC) differentiation, with clonal expansion of the short-term HSCs and pre-leukemic myeloid progenitor cells
- CBFbeta-MYH11 (fusion protein) represses the expression of TP53 [nuclear factor] by transcriptional regulation (indirect).
  Evidence (PMID 9834241; Mus musculus): CBFbeta-SMMHC, Expressed in M4eo Acute Myeloid Leukemia, Reduces p53 Induction and Slows Apoptosis in Hematopoietic Cells Exposed to DNA-damaging Agents Reduced p53 induction may be caused in part by direct inhibition of p53 gene transcription, because p53 mRNA levels were reduced by CBFβ-SMMHC. Attenuated p53 induction and slowed apoptosis may contribute to leukemogenesis by CBFβ-SMMHC.
- KIT (Mast/stem cell growth factor receptor Kit) [receptor] up-regulates the activity of JAK2 by binding.
  Evidence (PMID 15526160; Homo sapiens): C-Kit stimulates rapid and transient tyrosine phosphorylation of JAK2. JAK2 was found to be constitutively associated with c-Kit, with increased association after ligand stimulation of c-Kit
- KIT [receptor] up-regulates the activity of PI3K (complex).
  Evidence (PMID 7509796; Chlorocebus aethiops, COS-1 cell): Tyrosine residue 719 of the c-kit receptor is essential for binding of the P85 subunit of phosphatidylinositol (PI) 3-kinase and for c-kit-associated PI 3-kinase activity in COS-1 cells
- KIT [receptor] up-regulates the activity of PI3K (complex) by binding.
  Evidence (PMID 18179858; Mus musculus, bone marrow): KIT mutations within the carboxy-terminal region of the cytoplasmic tyrosine kinase domain (TK2), such as KITD816V, stabilize the KIT activation loop conformation in its active form.Previous studies have demonstrated hyperactivation of p85α regulatory subunit of class IA phosphatidylinositol-3-kinase (PI3K) in cell lines expressing the activation loop mutant of KIT. Although p85α is hyperphosphorylated and constitutively bound to KITD814V in cell-line models.
- KIT [receptor] up-regulates the activity of PTPN11 by phosphorylation.
  Evidence (PMID 22806893; Mus musculus, 32D cell): SHP2 can be phosphorylated at 2 C-terminal tyrosyl residues by receptor tyrosine kinases, including KIT as well as cytosolic tyrosine kinases, including Src and Abl. The level of tyrosyl phosphorylation of SHP2 has been associated with its recruitment to the receptor.Thus, pharmacologic inhibition of SHP2 phosphatase function might permit SHP2 to return to its inactive conformation resulting in reduced tyrosine phosphorylation.
- KIT [receptor] up-regulates the activity of GRB2 by binding; regulator modified by phosphorylation:Tyr703.
  Evidence (PMID 10377264; Homo sapiens): We furthermore demonstrate that the adapter protein Grb2 is a specific binding partner for both phosphorylated Tyr-703 and phosphorylated Tyr-936, whereas the adapter protein Grb7 binds selectively to phosphorylated Tyr-936.
- JAK2 (Tyrosine-protein kinase JAK2) up-regulates the activity of STAT3 by phosphorylation at Tyr705 (DPGSAAPyLKTKFIC).
  Evidence (PMID 9575217; Homo sapiens, Hep-G2 cell): Inactive cytoplasmic STATs are recruited to the activated receptor by docking of the STAT SH2 domain to selected receptor tyrosine phosphopeptides, where they are in turn phosphorylated on a single tyrosine by Jak kinases. Has been identified tyrosine 705 of Stat3 as the likely site of phosphorylation by Jak kinases during signal transduction.
- JAK2 up-regulates STAT5A [nuclear factor] by phosphorylation at Tyr694 (LAKAVDGyVKPQIKQ).
  Evidence (PMID 9575217; Saccharomyces cerevisiae): Our mutational analysis suggests that the Stat5 SH2 domain is essential for the interaction with Jak2 and that the kinase domain of Jak2 is sufficient for Jak2-Stat5 interaction. Therefore, the Jak kinase domain may be all that is needed to cause Stat phosphorylation in situations where receptor docking is dispensable. [...] Most obviously, mutation of Tyr694 (Stat5a) or Tyr699 (Stat5b) to phenylalanine abolishes phosphorylation
- CUX1 (Homeobox protein cut-like 1) represses the expression of PIK3IP1 by transcriptional regulation.
  Evidence (PMID 24316979; Homo sapiens): We demonstrate that CUX1 deficiency activates phosphoinositide 3-kinase (PI3K) signaling through direct transcriptional downregulation of the PI3K inhibitor PIK3IP1 (phosphoinositide-3-kinase interacting protein 1), leading to increased tumor growth and susceptibility to PI3K-AKT inhibition.
- TP53 (Cellular tumor antigen p53) [nuclear factor] down-regulates the activity of BCL2 by binding.
  Evidence (PMID 19007744; Homo sapiens; Cytosolic p53): Mechanistic insights into the mitochondrial function of wtp53 came when it was realized that mitochondrially translocated p53 interacts directly with members of the Bcl-2 family, which are central in governing the induction of mitochondrial outer membrane permeabilization. In response to stress, wtp53 interacts with and neutralizes the anti-apoptotic members Bcl-xL and Bcl-2. This interaction stimulates MOMP and subsequent apoptosis
- RUNX1 (Runt-related transcription factor 1) [nuclear factor] up-regulates Differentiation (phenotype) (indirect).
  Evidence (PMID 19334039; Homo sapiens): AML1/RUNX1 mutants play a central role in the pathogenesis of MDS/AML. Both AML1 mutants are initiating factors for MDS-genesis by inhibiting differentiation of hematopoietic stem cells, and Ni-type mutant requires acquisition of proliferation ability.
- BCL2 (Apoptosis regulator Bcl-2) down-regulates Apoptosis (phenotype) (indirect).
  Evidence (PMID 1286168; Homo sapiens): Bcl-2 functions to inhibit apoptosis in a variety of in vitro and in vivo experiments, suggesting interference with a central mechanism of apoptosis
- STAT3 (Signal transducer and activator of transcription 3) up-regulates Proliferation (phenotype) (indirect).
  Evidence (PMID 25194572; Homo sapiens, satellite cell): STAT3 signaling controls satellite cell expansion and skeletal muscle repair
  Evidence (PMID 18177723; Homo sapiens, satellite cell): Altogether, these data demonstrate that IL-6 loss results in deficient STAT3 signaling in activated satellite cells, leading to their reduced proliferation and myogenic progression, and highlight the major role played by the IL-6/STAT3 axis in controlling these processes during compensatory hypertrophy.
- GRB2 (Growth factor receptor-bound protein 2) up-regulates the activity of SOS1 by relocalization.
  Evidence (PMID 10570290; Homo sapiens, U-937 cell; GRB2 associated guanine nucleotide exchange factor Sos activates Ras through the exchange of GDP for GTP): Grb2 binds and activates sos, which then activates ras, and this activates p110 independently of p85.
  Evidence (PMID 8479541; Homo sapiens; GRB2 associated guanine nucleotide exchange factor Sos activates Ras through the exchange of GDP for GTP): Furthermore, our results indicate that the interaction domains of sos1 and grb2 have evolved so as to bind ligands not with maximal strength but with specificities and affinities that maintain cooperativity. Grb2 binds and activates sos, which then activates ras, and this activates p110 independently of p85.
- GRB2 up-regulates CBL by relocalization.
  Evidence (PMID 11823423; Homo sapiens; GRB2 is an adapter protein that provides a critical link between cell surface growth factor receptors and the Ras signaling pathway.): The underlying mechanism seems to involve recruitment of a grb2 c-cbl complex to grb2-specific docking sites of egfr, and concurrent acceleration of receptor ubiquitylation and desensitization.
- PTPN11 (Tyrosine-protein phosphatase non-receptor type 11) up-regulates the activity of NRAS by dephosphorylation at Tyr32 (QNHFVDEyDPTIEDS).
  Evidence (PMID 26617336; Homo sapiens, HEK-293 cell): Here we identify SHP2 as the ubiquitously expressed tyrosine phosphatase that preferentially binds to and dephosphorylates Ras to increase its association with Raf and activate downstream proliferative Ras/ERK/MAPK signalling.
- PIK3IP1 (Phosphoinositide-3-kinase-interacting protein 1) down-regulates the activity of PI3K (complex) by binding.
  Evidence (PMID 24316979; Homo sapiens): We demonstrate that CUX1 deficiency activates phosphoinositide 3-kinase (PI3K) signaling through direct transcriptional downregulation of the PI3K inhibitor PIK3IP1 (phosphoinositide-3-kinase interacting protein 1), leading to increased tumor growth and susceptibility to PI3K-AKT inhibition.
- PI3K (complex: PIK3R1, PIK3CA) up-regulates the quantity of PIP3 (small molecule) [receptor] by chemical modification.
  Evidence (PMID 24647478; Homo sapiens): Stimulation of tyrosine kinase receptors initiates a signaling cascade that activates pi3k. Activated pi3k uses pip2 to generate pip3, 24647478
  Evidence (PMID 12040186; Homo sapiens): The activated PI3K converts the plasma membrane lipid phosphatidylinositol-4,5-bisphosphate [PI(4,5)P2] to phosphatidylinositol-3,4,5-trisphosphate [PI(3,4,5)P3].
- STAT5A (Signal transducer and activator of transcription 5A) [nuclear factor] up-regulates Proliferation (phenotype) (indirect).
  Evidence (PMID 10072077; Homo sapiens): Here, we demonstrate that, while lymphoid development is normal, Stat5a/b mutant peripheral T cells are profoundly deficient in proliferation and fail to undergo cell cycle progression or to express genes controlling cell cycle progression
  Evidence (PMID 15353555; Homo sapiens, culture condition:CD34+ cell): Here we report that a persistent activation of STAT5A in human CD34+ cells results in enhanced self-renewal. STAT5A drives the expression of a number of proto-oncogenes and cytokines in human CD34+ cells, as well as a number of erythroid-specific genes, favoring erythroid over myeloid differentiation and providing a long-term proliferative advantage for erythroid progenitors.
- PIP3 (small molecule) [receptor] up-regulates the activity of PDPK1 by relocalization.
  Evidence (PMID 21798082; Homo sapiens): Pip3 acts in turn as a docking site for two kinases, phosphoinositide-dependent kinase 1 (PDK1) and AKT, and the subsequent phosphorylation of AKT at serine 308 by PDK1, leading to AKT activation.
  Evidence (PMID 9637919; Chlorocebus aethiops): In response to PDGF, binding of ptdlns (3,4,5)p3 and/or ptdlns(3,4)p2 to the PH domain of PDK-1 causes its translocation to the plasma membrane where it co-localises with PKB, significantly contributing to the scale of PKB activation.
- PIP3 (small molecule) [receptor] up-regulates the activity of PDPK1 by chemical activation.
  Evidence (PMID 9094314; in vitro): We tested the kinase in the presence of several inositol phospholipids and found that only low micromolar concentrations of the D enantiomers of either phosphatidylinositol 3,4,5-triphosphate (PtdIns(3,4,5)P3) or PtdIns(3,4)P2 were effective in potently activating the kinase, which has been named PtdIns(3,4,5)P3-dependent protein kinase-1 (PDK1)
- NRAS (GTPase NRas) up-regulates the activity of BRAF by binding.
  Evidence (PMID 21779497; Homo sapiens): The raf family of proteins (raf-1, a-raf, and b-raf) is serine/threonine kinases that bind to the effector region of ras-gtp, thus inducing translocation of the protein to the plasma membrane. Once there, raf proteins are activated and phosphorylated by different protein kinases.
- CBL (E3 ubiquitin-protein ligase CBL) down-regulates the activity of KIT [receptor] by ubiquitination.
  Evidence (PMID 15315962; Homo sapiens): KIT binds to and induces the phosphorylation of Cbl proteins, which in turn act as E3 ligases, mediating the ubiquitination and degradation of KIT and themselves. Tyrosine kinase binding and RING finger domains of Cbl are essential for Cbl-mediated ubiquitination and degradation of KIT.
- SOS1 (Son of sevenless homolog 1) up-regulates the activity of NRAS as a guanine nucleotide exchange factor.
  Evidence (PMID 11560935; Homo sapiens, neuron): Sos and Ras-GRF are two families of guanine nucleotide exchange factors that activate Ras proteins in cells. Sos proteins are ubiquitously expressed and are activated in response to cell-surface tyrosine kinase stimulation Sos1 and Ras-GRF1 activate the Ras proteins Ha-Ras, N-Ras, and Ki-Ras
- PDPK1 (3-phosphoinositide-dependent protein kinase 1) up-regulates the activity of AKT (protein family) by phosphorylation at Thr308 (KDGATMKtFCGTPEY).
  Evidence (PMID 9512493; Homo sapiens, muscle, skeletal muscle, myotube): The activation of PKBbeta and PKBamma by PDK11 was accompanied by the phosphorylation of the residues equivalent to Thr308 in PKBalpha, namely Thr309 (PKBbeta) and Thr305 (PKBgamma)
  Evidence (PMID 10226025; Rattus norvegicus, brain): Protein kinase B (PKB) is activated by phosphorylation of Thr308 and of Ser473. Thr308 is phosphorylated by the 3-phosphoinositide-dependent protein kinase-1 (PDK1) but the identity of the kinase that phosphorylates Ser473 (provisionally termed PDK2) is unknown.
  Evidence (PMID 12808134; Mus musculus): Akt1 and akt2 are phosphorylated and activated by the protein kinase pdk1 at thr-308 or thr-309, respectively, in the activation t-loop, and further activation occurs through phosphorylation at ser-473 or ser-474, respectively. In this paper, we demonstrate that this is indeed the case, and report the purification and initial characterization of a 3 phosphoinositide-dependent protein kinase, pdk1, which activates pkb by phosphorylating it at thr308. Akt is directly phosphorylated and activated by pdk1. Akt/pkb activation requires the phosphorylation of thr308 in the activation loop by the phosphoinositide-dependent kinase 1 (pdk1).
- BRAF (Serine/threonine-protein kinase B-raf) up-regulates MEK1/2 (protein family) by phosphorylation.
  Evidence (PMID 8668348; Homo sapiens): We show that, consequently, b-raf interacts with mek-1 and mek-2 with a better affinity than does c-raf-1, thus strengthening the notion that b-raf is a stronger mek activator than c-raf-l.
- BRAF up-regulates the activity of MEK1/2 (protein family) by phosphorylation.
  Evidence (PMID 21900390; Homo sapiens): BRAFV600E has been shown to initiate thyroid follicular cell transformation. The BRAFV600E mutation disrupts the hydrophobic interaction, enabling the BRAF kinase to fold into a catalytically active formation, resulting in an almost 500-fold increase in kinase activity. Mutant BRAF can dimerize and activate MEK without Ras activation.
  Evidence (PMID 8413257; in vitro): Raf-1 phosphorylation of MEK activated it, as judged by its ability to stimulate the phosphorylation of myelin basic protein by glutathione S-transferase-ERK1.
- AKT (protein family: AKT1, AKT2, AKT3) down-regulates BRAF by phosphorylation at Ser364 (FGQRDRSsSAPNVHI), Ser428 (GPQRERKsSSSSEDR), Thr440 (EDRNRMKtLGRRDSS).
  Evidence (PMID 10869359; Homo sapiens): We show that phosphorylation of b-raf by akt occurs at multiple residues within its amino terminal regulatory domain, at both the conserved and unique phosphorylation sites. Akt phosphorylated b-raf on s364 and s428 to inactivate its kinase activity b-raf contains three akt consensus sites, table i. One site, ser364 is conserved with c-raf;however, two sites, ser428 and thr439, are unique to b-raf
- AKT (protein family) up-regulates MTOR (indirect).
  Evidence (PMID 12782654; Homo sapiens, muscle, skeletal muscle): It was shown recently that akt activates mtor through direct phosphorylation of tsc2 the serine/threonine kinase akt is an upstream positive regulator of the mammalian target of rapamycin (mtor). However, the mechanism by which akt activates mtor is not fully understood. The known pathway by which akt activates mtor is via direct phosphorylation and tuberous sclerosis complex 2 (tsc2), which is a negative regulator of mtor.
- MEK1/2 (protein family: MAP2K2, MAP2K1) up-regulates ERK1/2 (protein family) by phosphorylation.
  Evidence (PMID 11971971; Homo sapiens): Mapk1 is phosphorylated by map2k1/mek1 and map2k2/mek2 on thr-185 and tyr-187 in response to external stimuli like insulin or ngf. Both phosphorylations are required for activity.
- MTOR (Serine/threonine-protein kinase mTOR) up-regulates Proliferation (phenotype) (indirect).
  Evidence (PMID 20508131; Homo sapiens, HEK-293 cell): The mammalian target of rapamycin complex 1 (mTORC1) integrates mitogen and nutrient signals to control cell proliferation and cell size.
  Evidence (PMID 15829723; Homo sapiens, skeletal muscle): Phosphorylation of mTOR by Akt leads to mTOR activation (40, 52) and the subsequent activation of p70S6K (47). This latter event has great potential importance for the promotion of muscle growth by the IGF-I/Akt/mTOR pathway, because p70S6k is a potent stimulator of protein synthesis that can be activated by increases in muscle contraction
- MTOR up-regulates the activity of AKT (protein family) by phosphorylation at Ser473 (RPHFPQFsYSASGTA); acting in mTORC2.
  Evidence (PMID 21592956; Homo sapiens, blood platelet): Protein kinase B (PKB, Akt) is a Ser/Thr kinase involved in the regulation of cell survival, proliferation, and metabolism and is activated by dual phosphorylation on Thr(308) in the activation loop and Ser(473) in the hydrophobic motif. It plays a contributory role to platelet function, although little is known about its regulation. In this study, we investigated the role of the mammalian target of rapamycin complex (mTORC)-2 in Akt regulation using the recently identified small molecule ATP competitive mTOR inhibitors PP242 and Torin1.
  Evidence (PMID 15718470; Homo sapiens, HT-29 cell, A-549 cell): The rictor-mtor complex directly phosphorylated akt/pkb on ser473 in vitro and facilitated thr308 phosphorylation by pdk1
- ERK1/2 (protein family: MAPK3, MAPK1) stabilizes BCL2 by phosphorylation at Thr74 (ARTSPLQtPAAPGAA), Ser87 (AAAGPALsPVPPVVH), Thr56 (FSSQPGHtPHPAASR).
  Evidence (PMID 10669763; Homo sapiens, HeLa cell): The results of this study reveal the following novel findings: destruction of the three putative MAP kinase sites at positions 56, 74, and 87 results in ubiquitination and subsequent degradation of the protein. Progressive inactivation of these MAP kinase sites revealed that Bcl-2 stability is mainly regulated by phosphorylation at Thr74 and Ser87, with Ser87 phosphorylation playing a predominant role. TNF-α or the MAP kinase-specific inhibitor PD98059 diminishes Ser87 phosphorylation of Bcl-2 in vivo, while activated ERK2 induces phosphorylation of Bcl-2 in vivo and in vitro.
  Evidence (PMID 10669763; Homo sapiens): The results of this study reveal the following novel findings: destruction of the three putative MAP kinase sites at positions 56, 74, and 87 results in ubiquitination and subsequent degradation of the protein. Progressive inactivation of these MAP kinase sites revealed that Bcl-2 stability is mainly regulated by phosphorylation at Thr74 and Ser87.
- ERK1/2 (protein family) down-regulates ETV6 [nuclear factor] by phosphorylation at Ser213 (DNMIRRLsPAERAQG).
  Evidence (PMID 15060146; Mus musculus, NIH-3T3 cell): Leukemia-related transcription factor TEL is negatively regulated through extracellular signal-regulated kinase-induced phosphorylation. Overexpressed TEL becomes phosphorylated in vivo by activated ERK. TEL is also directly phosphorylated in vitro by ERK. The inducible phosphorylation sites are Ser(213) and Ser(257).
- ERK1/2 (protein family) stabilizes MYC [nuclear factor] by phosphorylation at Ser62 (LLPTPPLsPSRRSGL).
  Evidence (PMID 11018017; Rattus norvegicus, embryonic fibroblast): Phosphorylation of Ser 62 is required for Ras-induced stabilization of Myc, likely mediated through the action of ERK.
- MYC (Myc proto-oncogene protein) [nuclear factor] up-regulates Proliferation (phenotype) (indirect).
  Evidence (PMID 9552384; Homo sapiens): C-myc has emerged as one of the central regulators of mammalian cell proliferation.
- ETV6 (Transcription factor ETV6) [nuclear factor] up-regulates Differentiation (phenotype) (indirect).
  Evidence (PMID 15958056; Homo sapiens, UT-7 cell, B-lymphoblastoid cell line): We thus conclude that TEL is also an accelerator for erythroid differentiation upon cytokine stimulation in human hematopoietic cells. We demonstrated in the present study that TEL accelerates erythroid differentiation induced by a physiological cytokine EPO in human leukemia cell line UT-7/GM.

Genes: AKT1, AKT2, AKT3, BCL2, BCL2L1, BRAF, CBL, CBLB, CDK1, CUX1, ETV6, GRB2, JAK2, KIT, KITLG, MAP2K1, MAP2K2, MAPK1, MAPK3, MTOR, MYC, NRAS, PDPK1, PIK3CA, PIK3IP1, PIK3R1, PTPN11, RUNX1, SH2B3, SOS1, STAT3, STAT5A, TP53

Pathway: KIT in AML
SIGNOR pathway: SIGNOR-AML-KIT

The Class III tyrosine kinase, Stem Cell factor receptor/c-Kit, plays a critical role in hematopoiesis. The Ras/Erk, JAK/STAT and the PI3-kinase/AKT pathways are the key signaling pathways involved in the regulation of cell proliferation, survival, and differentiation induced by c-Kit. KIT activation/gain of function mutations occur in 60-80% of Acute Myeloid Leukemia (AML) patients and in 12.8-46.1% of adults with Core Binding factor (CBF) leukemia. AML chromosomal abnormalities form different subgroups. The AML with fused transcripts such as RUNX1-RUNX1T1 t(8;21)(q22;q22) or CBFbeta-MYH11 inv(16)(p13;q22) form the group Core Binding Factor-AML (CBF-AML). Numerous studies suggest that c-kit mutations could have effects on the relapse and white blood cell increase in CBF-AML adults, expecially in patients with t(8,21). The gain-of-function mutations in the oncogene KIT can transform by different mechanisms, such as: Impair apoptosis (e.g.,by inhibitory phosphorylation of BAD) or induce growth and survival in a ligand independent/altered substrate specificity way. Moreover, a lowered degree of cell surface expression of receptor onco-mutants has been described. The PTPN11 gene encodes the human SHP2 non-receptor tyrosine phosphatase (chr. 12q24), which positively participates in signal events downstream of growth factors receptors and plays a key role in the proliferation and survival of hematopoietic cells. PTPN11 mutations and mutations in FLT3/ITD, KIT, KRAS or CEBPA seem to be mutually exclusive. PMID: 19265199, 27613372, 17972951